MNXR199299: reaction in the MetaNetX namespace

Reaction: (-)-tabersonine (MNXM728250) = dihydroprecondylocarpine acetate (MNXM746843)
Not balanced or not checked.
Compounds:
- (-)-tabersonine (MNXM728250; chebi:57893), C21H25N2O2, charge 1, SMILES CC[C@]12C=CC[NH+]3CC[C@@]4(C5=CC=CC=C5NC4=C(C(=O)OC)C1)[C@@H]32
- dihydroprecondylocarpine acetate (MNXM746843; chebi:142770), C23H29N2O4, charge 1, SMILES CCC1C=[N+]2CCC3=C(NC4=C3C=CC=C4)[C@@](COC(C)=O)(C(=O)OC)[C@H]1CC2

The same reaction in each source database:
- KEGG R13346: Dihydroprecondylocarpine acetate <=> Tabersonine
